Sterol biosynthesis in Arabidopsis thaliana (Mouse-ear cress)

Class: Steroid biosynthesis

Member: Probable 3-beta-hydroxysteroid-Delta(8),Delta(7)-isomerase, gene At1g20050, UniProt O48962, EC 5.3.3.5
  lathosterol = 5alpha-cholest-8-en-3beta-ol [RHEA:15281]
  Location: Endoplasmic reticulum membrane; Multi-pass membrane protein
Member: Cytochrome P450 710A1, gene CYP710A1 (At2g34500), UniProt O64697, EC 1.14.19.41
  5-dehydroepisterol + NADPH + O2 + H(+) = ergosta-5,7,22,24(28)-tetraen-3beta-ol + NADP(+) + 2 H2O [RHEA:33467] PMID:16531502
  Cofactors: heme
  Location: Membrane; Single-pass membrane protein
  Evidence for the pathway: experimental (PMID:16531502)
Member: Cytochrome P450 710A2, gene CYP710A2 (At2g34490), UniProt O64698, EC 1.14.19.41
  5-dehydroepisterol + NADPH + O2 + H(+) = ergosta-5,7,22,24(28)-tetraen-3beta-ol + NADP(+) + 2 H2O [RHEA:33467] PMID:16531502
  Cofactors: heme
  Location: Membrane; Single-pass membrane protein
  Evidence for the pathway: experimental (PMID:16531502)
Member: Cytochrome P450 710A4, gene CYP710A4 (At2g28860), UniProt Q9ZV28, EC 1.14.19.41
  5-dehydroepisterol + NADPH + O2 + H(+) = ergosta-5,7,22,24(28)-tetraen-3beta-ol + NADP(+) + 2 H2O [RHEA:33467]
  Cofactors: heme
  Location: Membrane; Single-pass membrane protein
  Evidence for the pathway: experimental (PMID:16531502)
Member: Cycloartenol-C-24-methyltransferase, gene SMT1 (At5g13710), UniProt Q9LM02, EC 2.1.1.41
  cycloartenol + S-adenosyl-L-methionine => 24-methylenecycloartanol + S-adenosyl-L-homocysteine + H(+) [RHEA:59012] PMID:10852933
  Function: Catalyzes the methyl transfer from S-adenosyl-methionine to the C-24 of cycloartenol to form 24-methylene cycloartenol.
  Evidence for the pathway: curator inference (PMID:10852933)
Member: 24-methylenesterol C-methyltransferase 2, gene SMT2 (At1g20330), UniProt Q39227, EC 2.1.1.143
  24-methylidenelophenol + S-adenosyl-L-methionine = (Z)-24-ethylidenelophenol + S-adenosyl-L-homocysteine + H(+) [RHEA:21044]
Member: 24-methylenesterol C-methyltransferase 3, gene SMT3 (At1g76090), UniProt Q94JS4, EC 2.1.1.143
  24-methylidenelophenol + S-adenosyl-L-methionine = (Z)-24-ethylidenelophenol + S-adenosyl-L-homocysteine + H(+) [RHEA:21044]
  Location: Membrane; Single-pass membrane protein
